Recon 2: Glycine, serine, alanine and threonine metabolism
Organism: Homo sapiens
37 reactions and 26 genes.

reaction | equation | compartment | EC | gene rule | PMID
AACTOOR: Aminoacetone:oxygen oxidoreductase(deaminating)(flavin-containing) | Water + O2 + ammonioacetone → Hydrogen peroxide + Ammonium + methylglyoxal | cytosol | 1.4.3.6 | AOC3 | 10328770, 12878330
CHOLD2m: choline dehydrogenase (FAD acceptor), mitochondrial | Flavin adenine dinucleotide oxidized + Choline → Flavin adenine dinucleotide reduced + betaine aldehyde | mitochondrion | 1.1.99.1 | CHDH | 15321791
BETALDHxm: betaine-aldehyde dehydrogenase, mitochondrial | Water + Nicotinamide adenine dinucleotide + betaine aldehyde → 2 proton + Nicotinamide adenine dinucleotide - reduced + glycine betaine | mitochondrion | 1.2.1.8 | - | 15321791
DMGDHm: dimethylglycine dehydrogenase, mitochondrial | Water + Flavin adenine dinucleotide oxidized + N,N-dimethylglycine → Flavin adenine dinucleotide reduced + formaldehyde + Sarcosine | mitochondrion | 1.5.99.2 | DMGDH | 10767172, 1123190
PGCD: phosphoglycerate dehydrogenase | Nicotinamide adenine dinucleotide + 3-Phospho-D-glycerate → proton + Nicotinamide adenine dinucleotide - reduced + 3-phosphonatooxypyruvate(3-) | cytosol | 1.1.1.95 | PHGDH | 10713460
PSERT: phosphoserine transaminase | L-glutamate(1-) + 3-phosphonatooxypyruvate(3-) → proton + 2-Oxoglutarate + O-Phospho-L-serine | cytosol | 2.6.1.52 | (PSAT1) or (PSAT1) | 12633500
PSP_L: phosphoserine phosphatase (L-serine) | Water + proton + O-Phospho-L-serine → hydrogenphosphate + L-serine | cytosol | 3.1.3.3 | (PSPHP1) or (PSPH) | 9188776, 9573387
GHMT2r: glycine hydroxymethyltransferase, reversible | 5,6,7,8-Tetrahydrofolate + L-serine ⇌ Water + Glycine + 5,10-Methylenetetrahydrofolate | cytosol | 2.1.2.1 | (SHMT1) or (SHMT1) | 8505317, 8611185, 9038835
GNMT: glycine N-methyltransferase | S-Adenosyl-L-methionine + Glycine → proton + S-Adenosyl-L-homocysteine + Sarcosine | cytosol | 2.1.1.20 | GNMT | 10843803, 11810299
SERHL: L-Serine hydro-lyase | L-serine → Water + 2-aminoacrylic acid | cytosol | 4.3.1.17 | SDS | 2674117
2AMACHYD: 2-Aminoacrylate hydrolysis | Water + 2-aminoacrylic acid → Ammonium + pyruvate | cytosol | 4.3.1.17 | SDS | 500639
r0160: L-Serine:pyruvate aminotransferase Glycine, serine and threonine metabolism EC:2.6.1.51 | pyruvate + L-serine → L-alanine + 3-hydroxypyruvate | cytosol | 2.6.1.51 | AGXT | 10347152, 6469715
SARCOXp: sarcosine oxidase, peroxisomal | O2 + Water + Sarcosine → Hydrogen peroxide + Glycine + formaldehyde | peroxisome | 1.5.3.1 | PIPOX | 10642506
GLYOp: glycine oxidase, perixosomal | O2 + Water + Glycine → Hydrogen peroxide + glyoxylate + Ammonium | peroxisome | 1.4.3.19, 1.4.3.3 | - | 9038835
SPTix: serine-pyruvate aminotransferase (irreversible), peroxisomal | pyruvate + L-serine → L-alanine + 3-hydroxypyruvate | peroxisome | 2.6.1.44 | AGXT | 10960483, 9783918
THRS: threonine synthase | Water + O-phosphonato-L-homoserine(2-) → hydrogenphosphate + L-threonine | cytosol | 4.2.3.1 | THNSL1 | -
THRD_L: L-threonine deaminase | L-threonine → Ammonium + 2-Oxobutanoate | cytosol | 4.3.1.19 | (SDS) or (SDSL) | 12361482
OBDHc: 2-Oxobutanoate dehydrogenase, cytosolic | Nicotinamide adenine dinucleotide + 2-Oxobutanoate + Coenzyme A → Nicotinamide adenine dinucleotide - reduced + carbon dioxide + Propanoyl-CoA | cytosol | 1.2.7.2 | - | -
r0552: p-cumic alcohol:NAD+ oxidoreductase Glycine, serine and threonine metabolism EC:1.2.1.8 | Water + Nicotinamide adenine dinucleotide + betaine aldehyde ⇌ 2 proton + Nicotinamide adenine dinucleotide - reduced + glycine betaine | cytosol | 1.2.1.8 | ALDH7A1 | 10505788, 7646513
BHMT: betaine-homocysteine S-methyltransferase | L-homocysteine + glycine betaine → N,N-dimethylglycine + L-methionine | cytosol | 2.1.1.5 | (BHMT2) or (BHMT) | 9281325
r0553: p-Cumic alcohol:NADP+ oxidoreductase Glycine, serine and threonine metabolism EC:1.2.1.8 | Water + Nicotinamide adenine dinucleotide phosphate + betaine aldehyde ⇌ 2 proton + Nicotinamide adenine dinucleotide phosphate - reduced + glycine betaine | cytosol | 1.2.1.8 | ALDH7A1 | 10505788, 7646513
ALASm: 5-aminolevulinate synthase | proton + Glycine + Succinyl-CoA → Coenzyme A + carbon dioxide + 5-Amino-4-oxopentanoate | mitochondrion | 2.3.1.37 | (ALAS2) or (GCAT) or (ALAS1) or (ALAS1) | 2263504
AOBUTDsm: L-2-amino-3-oxobutanoate decarboxylation, mitochondrial  (spontaneous) | proton + L-2-amino-3-oxobutanoic acid → carbon dioxide + ammonioacetone | mitochondrion | 1.1.1.381 | - | 12097150
GCC2am: glycine-cleavage complex (lipoamide), mitochondrial | proton + Glycine + lipoamide ⇌ carbon dioxide + S-aminomethyldihydrolipoamide | mitochondrion | 2.1.2.10 | (AMT) and (DLD) and (GLDC) and (GCSH) | 15355973
GCC2bim: glycine-cleavage system (lipoamide) irreversible, mitochondrial | 5,6,7,8-Tetrahydrofolate + S-aminomethyldihydrolipoamide → Ammonium + dihydrolipoamide + 5,10-Methylenetetrahydrofolate | mitochondrion | 1.8.1.4 | (AMT) and (DLD) and (GLDC) and (GCSH) | 15355973
GCC2cm: glycine-cleavage complex (lipoamide), mitochondrial | Nicotinamide adenine dinucleotide + dihydrolipoamide ⇌ proton + Nicotinamide adenine dinucleotide - reduced + lipoamide | mitochondrion | 2.1.2.10 | (AMT) and (DLD) and (GLDC) and (GCSH) | 15355973
GHMT2rm: glycine hydroxymethyltransferase, reversible, mitochondrial | 5,6,7,8-Tetrahydrofolate + L-serine ⇌ Water + Glycine + 5,10-Methylenetetrahydrofolate | mitochondrion | 2.1.2.1 | (SHMT2) or (SHMT1) | 8505317, 8611185, 9038835
GCCam: glycine-cleavage complex (lipoylprotein), mitochondrial | proton + Glycine + Lipoylprotein ⇌ carbon dioxide + S-Aminomethyldihydrolipoylprotein | mitochondrion | 2.1.2.10 | (AMT) and (DLD) and (GLDC) and (GCSH) | 15355973
GCCbim: glycine-cleavage complex (lipoylprotein) irreversible, mitochondrial | 5,6,7,8-Tetrahydrofolate + S-Aminomethyldihydrolipoylprotein → Ammonium + 5,10-Methylenetetrahydrofolate + Dihydrolipolprotein | mitochondrion | 1.8.1.4 | (AMT) and (DLD) and (GLDC) and (GCSH) | 15355973
GCCcm: glycine-cleavage complex (lipoylprotein), mitochondrial | Nicotinamide adenine dinucleotide + Dihydrolipolprotein ⇌ proton + Nicotinamide adenine dinucleotide - reduced + Lipoylprotein | mitochondrion | 2.1.2.10 | (AMT) and (DLD) and (GLDC) and (GCSH) | 15355973
r0295: glycine synthase Nitrogen metabolism EC:2.1.2.10 | carbon dioxide + Nicotinamide adenine dinucleotide - reduced + Ammonium + 5,10-Methylenetetrahydrofolate → Nicotinamide adenine dinucleotide + Glycine + 5,6,7,8-Tetrahydrofolate | mitochondrion | 2.1.2.10 | AMT | 7916605
GLYATm: glycine C-acetyltransferase | Acetyl-CoA + Glycine ⇌ Coenzyme A + L-2-amino-3-oxobutanoic acid | mitochondrion | 2.3.1.29 | GCAT | 10712613
RE2111M: RE2111 | 3-methylbut-2-enoyl-CoA(4-) + Glycine ⇌ proton + Coenzyme A + 3-methylcrotonoylglycine | mitochondrion | 2.3.1.13 | GLYAT | 11406611, 657530
RE2117M: RE2117 | Glycine + arachidonoyl-CoA(4-) ⇌ proton + Coenzyme A + N-arachidonoylglycinate | mitochondrion | 2.3.1.13 | GLYAT | 10079066, 10903396
RE2427M: RE2427 | Isovaleryl-CoA + Glycine ⇌ proton + Coenzyme A + isovalerylglycine | mitochondrion | 2.3.1.13 | GLYAT | 3707752
RE2428M: RE2428 | 2-methylbutanoyl-CoA(4-) + Glycine ⇌ proton + Coenzyme A + 2-methylbutyrylglycine | mitochondrion | 2.3.1.13 | GLYAT | 3707752
RE2429M: RE2429 | isobutyryl-CoA(4-) + Glycine ⇌ proton + Coenzyme A + isobutyrylglycine | mitochondrion | 2.3.1.13 | GLYAT | 3707752